A biochemical reaction

[Equation]
UTP + D-Tagatose 6-phosphate <=> UDP + D-Tagatose 1,6-bisphosphate

[Compounds]
  UDP (C00015, C9H14N2O12P2)
  UTP (C00075, C9H15N2O15P3)
  D-Tagatose 6-phosphate (C01097, C6H13O9P)
  D-Tagatose 1,6-bisphosphate (C03785, C6H14O12P2)

[Substrate-product pairs]
  UDP / UTP (RC00002)
  D-Tagatose 6-phosphate / D-Tagatose 1,6-bisphosphate (RC00017)

[Pathways]
  Galactose metabolism (map00052)
  Metabolic pathways (map01100)

Name of this reaction: UTP:D-tagatose 6-phosphate 1-phosphotransferase
KEGG reaction R03238

[Enzymes]
  6-phosphofructokinase (EC 2.7.1.11)

[Orthologs]
  6-phosphofructokinase 1 (pfkA, PFK, K00850): human PFKL, PFKM, PFKP; budding yeast PFK1, PFK2; Arabidopsis PFK5, PFK3, PFK1, PFK6, PFK2, PFK7, PFK4; E. coli pfkA
  6-phosphofructokinase 2 (pfkB, K16370): E. coli pfkB
